PPARG signaling pathway during high-altitude vs sea-level pregnancy
Inhibition of peroxisome proliferator-activated receptor γ: a potential link between chronic maternal hypoxia and impaired fetal growth. Colleen G. Julian, et al. FASEB J. 2014 Mar;28(3):1268-1279. PMC3929669, Figure 4

PPARγ signaling pathway genes that were differentially expressed during high-altitude vs. sea-level pregnancy at 20 wk (black), 36 wk (gray), or both (black with a gray outline). EC, extracellular space.

Possible Homo sapiens genes, matched automatically to the figure's text: TNF, TRAF2, TRAF6, GRB2, RAF1, PPARG, MT-CO2
